Reaction: 2 PMF [side 1] + nitrite [side 2] + ubiquinone-2 [side 2] + H2O [side 2] = 2 PMF [side 2] + ubiquinol-8 [side 2] + nitrate [side 2]
Not balanced or not checked. Transport between compartments.
Compounds:
- PMF (MNXM01; mnx:PMF), H, charge 1, SMILES [H+]
- nitrite (MNXM107; chebi:16301), NO2, charge -1, SMILES O=N[O-]
- ubiquinone-2 (MNXM723089; chebi:46372), C19H26O4, charge 0, SMILES COC1=C(OC)C(=O)C(C/C=C(\C)CCC=C(C)C)=C(C)C1=O
- H2O (WATER; mnx:WATER), H2O, charge 0, SMILES [H]O[H]
- ubiquinol-8 (MNXM191; chebi:61682), C49H76O4, charge 0, SMILES COC1=C(O)C(C)=C(C/C=C(\C)CC/C=C(\C)CC/C=C(\C)CC/C=C(\C)CC/C=C(\C)CC/C=C(\C)CC/C=C(\C)CCC=C(C)C)C(O)=C1OC
- nitrate (MNXM732398; chebi:17632), NO3, charge -1, SMILES O=[N+]([O-])[O-]

The same reaction in each source database:
- ModelSEED: 2 H+ [inside] + Nitrate [inside] + Ubiquinol-8 [inside] = H2O [inside] + 2 H+ [outside] + Nitrite [inside] + Q [inside]

Names: Nitrate reductase (Ubiquinol-8); NO3R1

Source identifiers: ModelSEED rxn13862
MetaNetX MNXR144892
